MNXR184863: reaction in the MetaNetX namespace

Reaction: 1-chloro-2,4-dinitrobenzene (MNXM1398) + glutathione (MNXM490899) = chloride (MNXM735978)
Not balanced or not checked.
Compounds:
- 1-chloro-2,4-dinitrobenzene (MNXM1398; chebi:34718), C6H3ClN2O4, charge 0, SMILES O=[N+]([O-])C1=CC=C(Cl)C([N+](=O)[O-])=C1
- glutathione (MNXM490899; chebi:57925), C10H16N3O6S, charge -1, SMILES [NH3+][C@@H](CCC(=O)N[C@@H](CS)C(=O)NCC(=O)[O-])C(=O)[O-]
- chloride (MNXM735978; chebi:17996), Cl, charge -1, SMILES [Cl-]

The same reaction in each source database:
- ModelSEED rxn42917: GSH + Dinitrochlorobenzene = H+ + Cl-
